Pathway figure: Protein Scaffolds in MAP Kinase Signalling
Paper: Protein Scaffolds in MAP Kinase Signalling. Matthew D. Brown, et al. Cell Signal. ;21(4):462-469. PMC2668224, F1
Possible Homo sapiens genes, matched automatically to the figure's text: MAP2K1, MAPK3, RAF1, MAP2K2, MAPK1, ARAF, BRAF

Caption: Molecular scaffolds bind to several components of the MAPK cascade, assembling them in a multiprotein complex. The close proximity of the kinases facilitates propagation of the signal.
